MNXR170729: reaction in the MetaNetX namespace

Reaction: (5-bromo-1H-pyrrole-2-carbonyl)-[peptidyl-carrier protein] + FADH2 + O2 + bromide = (4,5-dibromo-1H-pyrrole-2-carbonyl)-[peptidyl-carrier protein] + FAD + 2 H2O
Not balanced or not checked.

The same reaction in each source database:
- Rhea 56476: (5-bromo-1H-pyrrole-2-carbonyl)-[peptidyl-carrier protein] + bromide + FADH2 + O2 = (4,5-dibromo-1H-pyrrole-2-carbonyl)-[peptidyl-carrier protein] + FAD + 2 H2O
